Possible Homo sapiens genes, matched automatically to the figure's text: ADA, MCC, NDUFA13
Possible Mus musculus genes, matched automatically to the figure's text: Meng, Ada, te, Mcc

Caption: The screening, construction, and composition of HCC related ceRNA network. (A) The screening flowchart of the HCC related ceRNA network is composed of circRNA, miRNA, and mRNA. The purple ellipses and rectangles represent the intersection of the datasets covered by them, and the overlapping RNAs obtained were used for the following analysis. The blue rectangle represents the 61 overlapped mRNAs used for the GO and KEGG analysis. (B) The construction of 5 HCC related ceRNA networks. The triangles, diamonds, and ellipses represent circRNA, miRNA, and mRNA, respectively. The red and green colors represent up-regulation and down-regulation in HCC tissues, respectively. (C) The heatmaps of two circRNAs expressions in GSE97332. (D) The heatmaps of two miRNAs expression in GSE108724. (E) The heatmaps of five mRNAs expression in GSE101728 dataset.
Paper: CircCCNB1 silencing acting as a miR-106b-5p sponge inhibited GPM6A expression to promote HCC progression by enhancing DYNC1I1 expression and activating the AKT/ERK signaling pathway. Yan-ming Liu, et al. Int J Biol Sci. 2022;18(2):637-651. PMC8741844, F1
Pathway figure: CircCCNB1 silencing acting as a miR-106b-5p sponge inhibited GPM6A expression to promote HCC progression by enhancing DYNC1I1 expression and activating the AKT/ERK signaling pathway
